MNXR105198: 3-hydroxyacyl-CoA dehydratase (3-hydroxypentanoyl-CoA)

Reaction: 3-Hydroxypentoyl-CoA (MNXM147789) = Pent-2-enoyl-CoA (MNXM732308) + H2O (WATER)
Not balanced or not checked.

The same reaction in each source database:
- BiGG VECOAH (3-hydroxyacyl-CoA dehydratase (3-hydroxypentanoyl-CoA)): H2O H2O + Pent-2-enoyl-CoA = 3-Hydroxypentoyl-CoA
